Baat, bile acid CoA:amino acid N-acyltransferase (Rattus norvegicus)

Lipid-related gene in the LIPID MAPS Proteome Database (LMP012628). Gene ID 29725. UniProt Q63276.

Synonyms: kan-1;
Map Location: 5q22
EC Number: 2.3.1.65
Summary: may play a role in acute phase response [RGD, Feb 2006]
Biophysicochemical Properties: Kinetic parameters: KM=2.0 mM for taurine toward choloyl-CoA; KM=4.4 mM for glycine toward choloyl-CoA;
Catalytic Activity: Choloyl-CoA + glycine = CoA + glycocholate.
Catalytic Activity: Palmitoyl-CoA + H(2)O = CoA + palmitate.
Function: Involved in bile acid metabolism. In liver hepatocytes catalyzes the second step in the conjugation of C24 bile acids (choloneates) to glycine and taurine before excretion into bile canaliculi. The major components of bile are cholic acid and chenodeoxycholic acid. In a first step the bile acids are converted to an acyl-CoA thioester, either in peroxisomes (primary bile acids deriving from the cholesterol pathway), or cytoplasmic at the endoplasmic reticulum (secondary bile acids). May catalyze the conjugation of primary or secondary bile acids, or both. The conjugation increases the detergent properties of bile acids in the intestine, which facilitates lipid and fat-soluble vitamin absorption. In turn, bile acids are deconjugated by bacteria in the intestine and are recycled back to the liver for reconjugation (secondary bile acids). May also act as an acyl-CoA thioesterase that regulates intracellular levels of free fatty acids. In vitro, catalyzes the hydrolysis of long- and very long-chain saturated acyl-CoAs to the free fatty acid and coenzyme A (CoASH), and conjugates glycine to these acyl-CoAs (By similarity)
Similarity: Belongs to the C/M/P thioester hydrolase family
Subcellular Location: Peroxisome .
Subunit: Monomer
Tissue Specificity: Expressed in liver (at protein level); found in hepatocytes, sinusoidal endothelial cells and Kupffer cells
KEGG pathways: Bile secretion; Biosynthesis of unsaturated fatty acids; Conjugated bile acid biosynthesis, cholate => taurocholate/glycocholate; Metabolic pathways; Peroxisome; Primary bile acid biosynthesis; Taurine and hypotaurine metabolism
BioCyc pathways: bile acid biosynthesis, neutral pathway
Reactome pathways: Bile acid and bile salt metabolism; Metabolism; Metabolism of lipids and lipoproteins; Recycling of bile acids and salts; Synthesis of bile acids and bile salts; Synthesis of bile acids and bile salts via 7alpha-hydroxycholesterol
GO function: carboxylic ester hydrolase activity (IEA); glycine N-choloyltransferase activity (IEA); medium-chain acyl-CoA hydrolase activity (IEA); N-acyltransferase activity (IEA); palmitoyl-CoA hydrolase activity (IEA); very long chain acyl-CoA hydrolase activity (IEA)
GO process: acyl-CoA metabolic process (IEA); bile acid biosynthetic process (IEA); bile acid conjugation (IEA); fatty acid metabolic process (IEA); glycine metabolic process (IEA); liver development (IEP); organ regeneration (IEP); taurine metabolic process (IEA)
GO component: cytosol (IEA); peroxisome (IDA)
Domains: Acyl-CoA thioester hydrolase/bile acid-CoA amino acid N-acetyltransferase; Acyl-CoA thioesterase, long chain; Alpha/Beta hydrolase fold; BAAT/Acyl-CoA thioester hydrolase C-terminal